Organism: Methanococcoides burtonii (strain DSM 6242 / NBRC 107633 / OCM 468 / ACE-M)

Sub-pathway: L-arginine from L-ornithine and carbamoyl phosphate
Step 2 of 3: Argininosuccinate synthase, gene argG (Mbur_0873), UniProt Q12XK3, EC 6.3.4.5
  L-citrulline + L-aspartate + ATP = 2-(N(omega)-L-arginino)succinate + AMP + diphosphate + H(+) [RHEA:10932]
  Location: Cytoplasm
  Evidence for the pathway: by sequence model
Step 3 of 3: Argininosuccinate lyase, gene argH (Mbur_1025), UniProt Q12X66, EC 4.3.2.1
  2-(N(omega)-L-arginino)succinate = fumarate + L-arginine [RHEA:24020]
  Location: Cytoplasm
  Evidence for the pathway: by sequence model

Sub-pathway: N(2)-acetyl-L-ornithine from L-glutamate
Step 2 of 4: Acetylglutamate kinase, gene argB (Mbur_0056), UniProt Q12ZP8, EC 2.7.2.8
  N-acetyl-L-glutamate + ATP = N-acetyl-L-glutamyl 5-phosphate + ADP [RHEA:14629]
  Location: Cytoplasm
  Function: Catalyzes the ATP-dependent phosphorylation of N-acetyl-L-glutamate.
  Evidence for the pathway: by sequence model

Pathway: L-arginine biosynthesis (amino-acid biosynthesis) in Methanococcoides burtonii (strain DSM 6242 / NBRC 107633 / OCM 468 / ACE-M).
